Olfr16 (MGI:MGI:106648)
Organism: Mus musculus
Type: Gene Ontology causal activity model

Annotated activities:
- Or10j5 acts causally upstream of or within G protein-coupled receptor signaling pathway [sequence alignment: PMID 14611657]
- Or10j5 acts causally upstream of or within sensory perception of smell [sequence alignment: PMID 14611657]
- Or10j5 has olfactory receptor activity [sequence alignment: PMID 14611657]
Other statements:
- Or10j5 (located in membrane) [sequence alignment: PMID 14611657]